Organism: Pseudomonas aeruginosa (strain ATCC 15692 / DSM 22644 / CIP 104116 / JCM 14847 / LMG 12228 / 1C / PRS 101 / PAO1)

Sub-pathway: (R)-pantoate from 3-methyl-2-oxobutanoate
Step 1 of 2: 3-methyl-2-oxobutanoate hydroxymethyltransferase 1, gene panB1 (PA1598), UniProt Q9I3C3, EC 2.1.2.11
  (6R)-5,10-methylene-5,6,7,8-tetrahydrofolate + 3-methyl-2-oxobutanoate + H2O = 2-dehydropantoate + (6S)-5,6,7,8-tetrahydrofolate [RHEA:11824]
  Cofactors: Mg(2+)
  Location: Cytoplasm
  Function: Catalyzes the reversible reaction in which hydroxymethyl group from 5,10-methylenetetrahydrofolate is transferred onto alpha-ketoisovalerate to form ketopantoate.
  Evidence for the pathway: by sequence model
Step 1 of 2: 3-methyl-2-oxobutanoate hydroxymethyltransferase 2, gene panB2 (PA4729), UniProt Q9HV70, EC 2.1.2.11
  (6R)-5,10-methylene-5,6,7,8-tetrahydrofolate + 3-methyl-2-oxobutanoate + H2O = 2-dehydropantoate + (6S)-5,6,7,8-tetrahydrofolate [RHEA:11824]
  Cofactors: Mg(2+)
  Location: Cytoplasm
  Function: Catalyzes the reversible reaction in which hydroxymethyl group from 5,10-methylenetetrahydrofolate is transferred onto alpha-ketoisovalerate to form ketopantoate.
  Evidence for the pathway: by sequence model
Step 2 of 2: 2-dehydropantoate 2-reductase, gene panE (PA4397), UniProt Q9HW09, EC 1.1.1.169
  (R)-pantoate + NADP(+) = 2-dehydropantoate + NADPH + H(+) [RHEA:16233]
  Location: Cytoplasm
  Function: Catalyzes the NADPH-dependent reduction of ketopantoate into pantoic acid.
  Evidence for the pathway: by similarity

Sub-pathway: beta-alanine from L-aspartate
Step 1 of 1: Aspartate 1-decarboxylase, gene panD (PA4731), UniProt Q9HV68, EC 4.1.1.11
  L-aspartate + H(+) = beta-alanine + CO2 [RHEA:19497]
  Cofactors: pyruvate
  Location: Cytoplasm
  Function: Catalyzes the pyruvoyl-dependent decarboxylation of aspartate to produce beta-alanine.
  Evidence for the pathway: by sequence model

Sub-pathway: (R)-pantothenate from (R)-pantoate and beta-alanine
Step 1 of 1: Pantothenate synthetase, gene panC (PA4730), UniProt Q9HV69, EC 6.3.2.1
  (R)-pantoate + beta-alanine + ATP = (R)-pantothenate + AMP + diphosphate + H(+) [RHEA:10912]
  Location: Cytoplasm
  Function: Catalyzes the condensation of pantoate with beta-alanine in an ATP-dependent reaction via a pantoyl-adenylate intermediate.
  Evidence for the pathway: by sequence model

Pathway: (R)-pantothenate biosynthesis (cofactor biosynthesis) in Pseudomonas aeruginosa (strain ATCC 15692 / DSM 22644 / CIP 104116 / JCM 14847 / LMG 12228 / 1C / PRS 101 / PAO1).
